Organism: Homo sapiens
Source: DisGeNet, disease

Members (2):
SLC3A1, SLC7A9

Category: Cystinuria, Type A-B